Relations of Homo sapiens TMEM232 in Comparative Toxicogenomics Database, through Pathway Commons

TMEM232 is affected by O-methyleugenol [PMID 32234424]; S-(1,2-dichlorovinyl)-L-cysteine [PMID 35811015]; benzo[a]pyrene [PMID 27901495, 32234424]; bisphenol A [PMID 31601247]; fulvestrant [PMID 31601247]; sunitinib [PMID 31533062].